# SIRT1-HNF4-alpha-PGC-1-alpha complex, in response to fasting

Organism: Mus musculus
Source: CORUM
Cell line: liver
Purification: anti bait coimmunoprecipitation
Reference: PMID 15744310

Acetylation of PGC-1 alpha by SIRT1 decreases its ability to efficiently coactivate HNF4alpha. In general the results show that PGC-1 alpha and SIRT1 can function together to promote adaptation to nutrient deprivation by regulating the genetic programmes of gluconeogenesis and glycolysis. SIRT1 can act both positively and negatively to control gene expression as a cofactor for PGC-1 alpha.

Subunits (3):
- Hnf4a (hepatic nuclear factor 4, alpha): Hepatocyte nuclear factor 4-alpha
- Ppargc1a (peroxisome proliferative activated receptor, gamma, coactivator 1 alpha): Peroxisome proliferator-activated receptor gamma coactivator 1-alpha
- Sirt1 (sirtuin 1): NAD-dependent protein deacetylase sirtuin-1

Functions: regulation of gluconeogenesis; regulation of glycolytic process; regulation of RNA biosynthetic process; regulation of transcription, DNA-templated; response to starvation; glucose homeostasis; nucleus
